[3H]CTEP
Type: synthetic organic

Targets:
mGlu5 receptor [Grm5] (allosteric modulator, negative; pKd 8.7; mouse; PMID 21849627)
mGlu5 receptor [GRM5] (allosteric modulator, negative; pKd 8.8; human; PMID 21849627)
mGlu5 receptor [Grm5] (allosteric modulator, negative; pKd 8.8; rat; PMID 21849627)